Drug: Alum, potassium (USP)
KEGG drug D01724
Also called: Aluminum potassium sulfate hydrate (JP18)

[Properties]
* Formula: 2SO4. 12H2O. K. Al
* Exact mass: 473.9755
* Mol weight: 474.39

[Efficacy]
* Astringent

[Classification]
* Anatomical Therapeutic Chemical (ATC) classification > S SENSORY ORGANS > S01 OPHTHALMOLOGICALS > S01X OTHER OPHTHALMOLOGICALS > S01XA Other ophthalmologicals > S01XA07 Alum
* Therapeutic category of drugs in Japan > 2  Agents affecting individual organs > 26  Epidermides > 264  Analgesics, anti-itchings, astringents, anti-inflammatory agents > 2649  Others
* Classification of Japanese OTC drugs > Agents for integumentary system > 57 Analgesic, antipruritic, astringent, and anti-inflammatory remedies (incl. gel patches)
* Risk category of Japanese OTC drugs > Third-class OTC drugs > Inorganic and organic chemicals > Aluminum potassium sulfate hydrate
* Drugs listed in the Japanese Pharmacopoeia > Chemicals

[Comment]
* Therapeutic category: 2649
* ATC code: S01XA07
* Chemical structure group: DG01150
* Product (DG01150): D01724<JP>
* Product (mixture): D04684<JP>

[Cross-references]
* CAS: 7784-24-9
* PubChem: 7848787
* LigandBox: D01724
* NIKKAJI: J2.635.043C
